OptFlux repository model iCyh755: Amino sugar and nucleotide sugar metabolism
Organism: an organism that the file does not name
17 reactions and 13 genes.
The model file names no subsystems; reactions are grouped by the subsystem or pathway that their identifiers have in BiGG, VMH, KEGG or MetaCyc, so a group may be only a fragment of its pathway.

- D-Glucosamine1-phosphate ⇌ D-Glucosamine phosphate in the cytosol. D-Glucosamine 1-phosphate 1,6-phosphomutase (EC 5.4.2.10), encoded by Cyan8802_0847.
- H2O + D-Glucosamine phosphate → NH3 + D-fructose-6-phosphate in the cytosol. D-Glucosamine-6-phosphate ketol-isomerase(deaminating) (EC 3.5.99.6), encoded by Cyan8802_2142.
- D-Glucosamine1-phosphate + Acetyl-CoA → H+ + N-Acetyl-D-glucosamine1-phosphate + CoA in the cytosol. Acetyl-CoA:D-glucosamine-1-phosphate N-acetyltransferase (EC 2.3.1.157), encoded by Cyan8802_4421.
- H+ + UTP + N-Acetyl-D-glucosamine1-phosphate → PPi + UDP-N-acetylglucosamine in the cytosol. UTP:N-acetyl-alpha-D-glucosamine-1-phosphate uridylyltransferase (EC 2.7.7.23), encoded by Cyan8802_4421.
- H2O + UDP-N-acetylglucosamine ⇌ H+ + UDP + N-Acetyl-D-mannosamine in the cytosol. UDP-N-acetyl-D-glucosamine 2-epimerase (EC 5.1.3.14), encoded by Cyan8802_0477.
- H2O + N-Acetyl-D-mannosamine + Phosphoenolpyruvate → H+ + Phosphate + Neu5Ac in the cytosol. N-Acetylneuraminate pyruvate-lyase (pyruvate-phosphorylating) (EC 2.5.1.56), encoded by Cyan8802_2668.
- CTP + Neu5Ac → PPi + CMP-N-acetylneuraminate in the cytosol. CTP:N-acylneuraminate cytidylyltransferase (EC 2.7.7.43), encoded by Cyan8802_0292.
- ATP + N-Acetyl-D-mannosamine → ADP + N-Acetylmannosamine 6-phosphate in the cytosol. ATP:N-acyl-D-mannosamine 6-phosphotransferase (EC 2.7.1.60), encoded by Cyan8802_3703.
- N-Acetylmannosamine 6-phosphate → N-Acetyl-D-glucosamine 6-phosphate in the cytosol. N-Acetyl-D-glucosamine 6-phosphate 2-epimerase (EC 5.1.3.9), encoded by Cyan8802_3895.
- H2O + N-Acetyl-D-glucosamine 6-phosphate → D-Glucosamine phosphate + Acetate in the cytosol. N-Acetyl-D-glucosamine-6-phosphate amidohydrolase (EC 3.5.1.25), encoded by Cyan8802_2227.
- UDP-N-acetylglucosamine ⇌ UDP-N-acetyl-D-mannosamine in the cytosol. UDP-N-acetyl-D-glucosamine 2-epimerase (EC 5.1.3.14), encoded by Cyan8802_0477.
- H2O + UDP-N-acetyl-D-mannosamine → UDP + N-Acetyl-D-mannosamine in the cytosol. N-acetyl-D-mannosamine N-acetylmannosaminohydrolase (EC 5.1.3.14), encoded by Cyan8802_0477.
- UDP-N-acetylglucosamine + Phosphoenolpyruvate → Phosphate + UDP-N-acetylglucosamine enolpyruvate in the cytosol. Phosphoenolpyruvate:UDP-N-acetyl-D-glucosamine (EC 2.5.1.7), encoded by Cyan8802_3146.
- NADH + H+ + UDP-N-acetylglucosamine enolpyruvate → NAD + UDP-MurNAc in the cytosol. UDP-N-acetylmuramate:NADP+ oxidoreductase (EC 1.1.1.158), encoded by Cyan8802_3551.
- H+ + NADPH + UDP-N-acetylglucosamine enolpyruvate → NADP + UDP-MurNAc in the cytosol. UDP-N-acetylmuramate:NADP+ oxidoreductase (EC 1.1.1.158), encoded by Cyan8802_3551.
- H+ + UDP-glucose + Sulfite ⇌ H2O + UDP-6-sulfoquinovose in the cytosol. UDP-6-sulfo-6-deoxyglucose sulfohydrolase (EC 3.13.1.1), encoded by Cyan8802_0639.
- CDP-glucose → H2O + CDP-4-dehydro-6-deoxy-D-glucose in the cytosol. CDPglucose 4,6-hydro-lyase (EC 4.2.1.45), encoded by Cyan8802_2783.